Data on one enzyme class from the literature (BRENDA) (part 9 of 11)
Reaction: cellobiose + acceptor = cellobiono-1,5-lactone + reduced acceptor
Natural substrates and products in Trametes cinnabarina: important enzyme in lignin and cellulose biodegradation [Sigoillot 2002]; cellobiose + acceptor -> cellobiono-1,5-lactone + reduced acceptor [Zamocky 2006]
Substrates and products in Trametes cinnabarina: cellobiose + 2,6-dichlorophenol indophenol -> cellobiono-1,5-lactone + reduced 2,6-dichlorophenol indophenol [Sigoillot 2002]; cellobiose + acceptor -> cellobiono-1,5-lactone + reduced acceptor (2,6-dichlorophenol-indophenol decolouration assay, decolourisation of the anthraquinonic dyes ABu62 and ABu281, no activity in RBu19) [Vanhulle 2007]
Cofactors in Trametes cinnabarina: FAD (one dinucleotide per CDH molecule) [Zamocky 2006]; heme (protoporphyrin IX, protoheme IX, heme b, one heme per CDH molecule) [Zamocky 2006]
KM in Trametes cinnabarina: 0.111 mM for cellobiose (pH 5.0, 30°C) [Sigoillot 2002]
Specific activity in Trametes cinnabarina: 13.6 µmol/min/mg [Sigoillot 2002]
Localisation in Trametes cinnabarina: extracellular [Sigoillot 2002]
Source tissue in Trametes cinnabarina: culture medium [Sigoillot 2002]
Post-translational modification in Trametes cinnabarina: glycoprotein [Zamocky 2006]
Subunits in Trametes cinnabarina: x * 92000, SDS-PAGE [Sigoillot 2002]; monomer [Zamocky 2006]
Molecular weight in Trametes cinnabarina: 92000 Da (x * 92000, SDS-PAGE) [Sigoillot 2002]; 92000 Da [Zamocky 2006]
pH optimum in Trametes cinnabarina: 4.5 [Sigoillot 2002]
pH range in Trametes cinnabarina: 2.5-6.5 (pH 2.5: about 40% of maximal activity, pH 6.5: about 60% of maximal activity) [Sigoillot 2002]
Temperature optimum in Trametes cinnabarina: 75 °C [Sigoillot 2002]
Temperature range in Trametes cinnabarina: 30-80 °C (30°C: about 75% of maximal activity, 80°C: about 55% of maximal activity) [Sigoillot 2002]
pI in Trametes cinnabarina: 4.2 (isoelectric focusing, pH-range 3.0-9.0) [Sigoillot 2002]; 3.8 [Zamocky 2006]
Thermal stability in Trametes cinnabarina: 65 °C (stable up to) [Sigoillot 2002]; 70 °C (4 h, complete inactivation) [Sigoillot 2002]; 80 °C (5 min, complete inactivation) [Sigoillot 2002]
Application in Trametes cinnabarina: industry (decolourisation of waste water in textile dyeing industry, CDH displays a synergism with laccases in the decolourisation of ABu62, an anthraquinonic dye, and an antagonism with laccases in the decolourisation of the anthraquinonic dyes ABu281 and RBu19) [Vanhulle 2007]
Substrates and products in Coprinopsis cinerea: cellobiose + 2,6-dichlorophenolindophenol -> cellobiono-1,5-lactone + reduced 2,6-dichlorophenolindophenol [Turbe-Doan 2013]; cellotetraose + 2,6-dichlorophenolindophenol -> cellotetraono-1,5-lactone + reduced 2,6-dichlorophenolindophenol [Turbe-Doan 2013]; cellotriose + 2,6-dichlorophenolindophenol -> cellotriono-1,5-lactone + reduced 2,6-dichlorophenolindophenol [Turbe-Doan 2013]; D-glucose + 2,6-dichlorophenolindophenol -> D-glucono-1,5-lactone + reduced 2,6-dichlorophenolindophenol [Turbe-Doan 2013]; lactose + 2,6-dichlorophenolindophenol -> lactono-1,5-lactone + reduced 2,6-dichlorophenolindophenol [Turbe-Doan 2013]
KM in Coprinopsis cinerea: 0.156 mM for cellobiose (at 5.0 pH and 30 °C) [Turbe-Doan 2013]; 0.281 mM for cellotetraose (at 5.0 pH and 30 °C) [Turbe-Doan 2013]; 0.352 mM for cellotriose (at 5.0 pH and 30 °C) [Turbe-Doan 2013]; 1.523 mM for lactose (at 5.0 pH and 30 °C) [Turbe-Doan 2013]; 354.4 mM for D-glucose (at 5.0 pH and 30 °C) [Turbe-Doan 2013]
kcat in Coprinopsis cinerea: 34.4 s-1 for D-glucose (at 5.0 pH and 30 °C) [Turbe-Doan 2013]; 96.9 s-1 for cellobiose (at 5.0 pH and 30 °C) [Turbe-Doan 2013]; 101.6 s-1 for cellotetraose (at 5.0 pH and 30 °C) [Turbe-Doan 2013]; 136.3 s-1 for lactose (at 5.0 pH and 30 °C) [Turbe-Doan 2013]; 156 s-1 for cellotriose (at 5.0 pH and 30 °C) [Turbe-Doan 2013]
kcat/KM in Coprinopsis cinerea: 0.097 mM-1 s-1 for D-glucose (at 5.0 pH and 30 °C) [Turbe-Doan 2013]; 89.4 mM-1 s-1 for lactose (at 5.0 pH and 30 °C) [Turbe-Doan 2013]; 361 mM-1 s-1 for cellotetraose (at 5.0 pH and 30 °C) [Turbe-Doan 2013]; 442 mM-1 s-1 for cellotriose (at 5.0 pH and 30 °C) [Turbe-Doan 2013]; 621 mM-1 s-1 for cellobiose (at 5.0 pH and 30 °C) [Turbe-Doan 2013]
Source tissue in Coprinopsis cinerea: mycelium [Turbe-Doan 2013]
Subunits in Coprinopsis cinerea: x * 83000, SDS-PAGE [Turbe-Doan 2013]
Molecular weight in Coprinopsis cinerea: 83000 Da (x * 83000, SDS-PAGE) [Turbe-Doan 2013]
pH optimum in Coprinopsis cinerea: 5 [Turbe-Doan 2013]
Temperature optimum in Coprinopsis cinerea: 60 °C [Turbe-Doan 2013]
pH stability in Coprinopsis cinerea: 7 (the enzyme retains its activity after 2 and 24 h at pH 7.0) [Turbe-Doan 2013]
Thermal stability in Coprinopsis cinerea: 30-50 °C (the enzyme is thermostable at 30°C and loses approximately 20-25% of its activity after 4 h at 40°C and half of its activity after 30 min at 50°C) [Turbe-Doan 2013]
Cloning in Coprinopsis cinerea: expressed in Aspergillus niger [Turbe-Doan 2013]
Purification in Coprinopsis cinerea: chelating Sepharose column chromatography [Turbe-Doan 2013]
Substrates and products in Termitomyces sp. OE 147: cellobiose + 2,6-dichloroindophenol -> cellobiono-1,5-lactone + reduced 2,6-dichloroindophenol [Gangwar 2021]; lactose + 2,6-dichloroindophenol -> 4-O-(beta-D-galactopyranosyl)-D-glucono-1,5-lactone + reduced 2,6-dichloroindophenol (80% of the activity with cellobiose) [Gangwar 2021]; maltose + 2,6-dichloroindophenol -> 4-0-(alpha-D-glucopyranosyl)-D-glucono-1,5-lactone + reduced 2,6-dichloroindophenol (28% of the activity with cellobiose) [Gangwar 2021]
Metals and ions in Termitomyces sp. OE 147: FeCl3 (accelerates activity during the early stages of incubation) [Gangwar 2021]
KM in Termitomyces sp. OE 147: 0.15 mM for cellobiose (pH 5.0, 25°C) [Gangwar 2021]; 16.55 mM for lactose (pH 5.0, 25°C) [Gangwar 2021]; 339.2 mM for maltose (pH 5.0, 25°C) [Gangwar 2021]
kcat in Termitomyces sp. OE 147: 8.52 s-1 for maltose (pH 5.0, 25°C) [Gangwar 2021]; 59.56 s-1 for cellobiose (pH 5.0, 25°C) [Gangwar 2021]; 66.95 s-1 for lactose (pH 5.0, 25°C) [Gangwar 2021]
kcat/KM in Termitomyces sp. OE 147: 0.03 mM-1 s-1 for maltose (pH 5.0, 25°C) [Gangwar 2021]; 4.05 mM-1 s-1 for lactose (pH 5.0, 25°C) [Gangwar 2021]; 397 mM-1 s-1 for cellobiose (pH 5.0, 25°C) [Gangwar 2021]
Specific activity in Termitomyces sp. OE 147: 324 µmol/min/mg (pH 5.0, 25°C, substrate: lactose) [Gangwar 2021]
pH optimum in Termitomyces sp. OE 147: 5 [Gangwar 2021]
pH range in Termitomyces sp. OE 147: 3-6 (pH 3.0: about 50% of maximal activity, pH 7.0: about 75% of maximal activity) [Gangwar 2021]
Temperature optimum in Termitomyces sp. OE 147: 65 °C [Gangwar 2021]
Temperature range in Termitomyces sp. OE 147: 30-85 °C (30°C: about 70% of maximal activity, 85°C: about 85% of maximal activity) [Gangwar 2021]
pH stability in Termitomyces sp. OE 147: 3 (3 h, about 20% loss of activity) [Gangwar 2021]; 5-6 (3 h, less than 5% loss of activity) [Gangwar 2021]; 7 (3 h, about 10% loss of activity) [Gangwar 2021]; 8 (2 h, about 40% loss of activity) [Gangwar 2021]; 9 (2 h, about 60% loss of activity) [Gangwar 2021]
Thermal stability in Termitomyces sp. OE 147: 30 °C (1 h, stable) [Gangwar 2021]; 35 °C (1 h, about 10% loss of activity) [Gangwar 2021]; 45 °C (1 h, about 15% loss of activity) [Gangwar 2021]; 55 °C (1 h, about 30% loss of activity) [Gangwar 2021]
Purification in Termitomyces sp. OE 147: 172fold purification, combination of ultrafiltration, ion-exchange and gel-filtration chromatography [Gangwar 2021]
Natural substrates and products in Chaetomium sp.: cellobiose + acceptor -> cellobiono-1,5-lactone + reduced acceptor [Zamocky 2006, Vasilchenko 2005, Vasilchenko 2011]; lactose + acceptor -> 4-O-(beta-D-galactopyranosyl)-D-glucono-1,5-lactone + reduced acceptor [Zamocky 2006, Karapetyan 2006]; cellobiose + acceptor -> cellobiono-1,5-lactone + reduced acceptor (2,6-dichlorophenolindophenol and cytochrome c(3+) (cyt c(3+)) as electron acceptors) [Karapetyan 2006]; D-glucose + acceptor -> D-glucono-1,5-lactone + reduced acceptor (the enzyme shows enhanced activity with glucose at neutral pH values) [Vasilchenko 2011]
Substrates and products in Chaetomium sp.: cellobiose + 2,6-dichlorophenolindophenol -> cellobiono-1,5-lactone + reduced 2,6-dichlorophenolindophenol (DCPIP) [Vasilchenko 2005]
Cofactors in Chaetomium sp.: FAD (one dinucleotide per CDH molecule) [Zamocky 2006]; heme (protoporphyrin IX, protoheme IX, heme b, one heme per CDH molecule) [Zamocky 2006]; heme (flavohemoprotein) [Karapetyan 2006]; FAD [Vasilchenko 2011]
KM in Chaetomium sp.: 0.0047 mM for cellobiose [Zamocky 2006]; 0.056 mM for lactose [Zamocky 2006, Karapetyan 2006]; 0.0045 mM for cellobiose [Karapetyan 2006]
Localisation in Chaetomium sp.: extracellular [Vasilchenko 2011]
Source tissue in Chaetomium sp.: secretion [Vasilchenko 2005]
Post-translational modification in Chaetomium sp.: glycoprotein [Zamocky 2006]
Subunits in Chaetomium sp.: monomer [Zamocky 2006]
Molecular weight in Chaetomium sp.: 95000 Da [Karapetyan 2006]
pH optimum in Chaetomium sp.: 6 [Zamocky 2006, Vasilchenko 2005, Karapetyan 2006]
Temperature optimum in Chaetomium sp.: 20 °C [Zamocky 2006]
pI in Chaetomium sp.: 5 [Karapetyan 2006]
Thermal stability in Chaetomium sp.: 55 °C (half-inactivation time of CDH at pH 6 ca. 100 min, stabilty at pH 8 and pH 4 is lower) [Karapetyan 2006]
Natural substrates and products in Monilia sitophila: cellobiose + acceptor -> cellobiono-1,5-lactone + reduced acceptor (may play an important role in the degradation of cellulose and lignin by wood-rotting fungi) [Dekker 1980]
Substrates and products in Monilia sitophila: 4-beta-glucosylmannose + acceptor -> ? (47% the rate of cellobiose oxidation) [Dekker 1980, Dekker 1988]; 4-methylumbelliferyl-beta-D-cellobioside + acceptor -> ? (70% the rate of cellobiose oxidation) [Dekker 1980, Dekker 1988]; cello-oligosaccharides + acceptor -> ? (67% the rate of cellobiose oxidation) [Dekker 1980, Dekker 1988]; cellobiose + 2,6-dichlorophenolindophenol <=> cellobiono-1,5-lactone + reduced 2,6-dichlorophenolindophenol (100% activity) [Dekker 1980]; cellobiose + acceptor -> cellobiono-1,5-lactone + reduced acceptor (electron acceptors: 2,6-dichlorophenolindophenol, cytochrome c, phenol blue, potassium ferricyanide at a low rate) [Dekker 1980, Dekker 1988]; lactose + acceptor -> 4-O-(beta-D-galactopyranosyl)-D-glucono-1,5-lactone + reduced acceptor (60% the rate of cellobiose oxidation) [Dekker 1980, Dekker 1988]; cellobiose + 2,6-dichlorophenolindophenol <=> cellobiono-1,5-lactone + reduced 2,6-dichlorophenolindophenol [Dekker 1988]; cellobiose + acceptor -> cellobiono-1,5-lactone + reduced acceptor [Henriksson 2000]
KM in Monilia sitophila: 0.012 mM for cellobiose [Dekker 1980, Dekker 1988]; 0.08 mM for 2,6-dichlorophenolindophenol [Dekker 1980, Dekker 1988]
Specific activity in Monilia sitophila: 27.2 micromol/min*ml enzyme, electron acceptor 2,6-dichlorophenolindophenol, enzyme activity in crude extracts of seven day old culture [Dekker 1988]; 15.6 micromol/min*ml enzyme, electron acceptor phenol blue, enzyme activity in crude extracts of seven day old culture [Dekker 1988]; 6.4 micromol/min ml enzyme, electron acceptor cytochrome c, enzyme activity in crude extracts of seven day old culture [Dekker 1988]; 4.9 micromol/min ml enzyme, electron acceptor potassium ferricyanide, enzyme activity in crude extracts of seven day old culture [Dekker 1988]
Localisation in Monilia sitophila: extracellular (bound to mycelium from which it is released into the extracellular medium) [Dekker 1980, Dekker 1988]; extracellular [Henriksson 2000]
Source tissue in Monilia sitophila: culture medium (bound to mycelium from which it is released into the extracellular medium) [Dekker 1980, Dekker 1988]; culture medium [Henriksson 2000]
Molecular weight in Monilia sitophila: 48000 Da (gel filtration) [Dekker 1980, Dekker 1988]
pH optimum in Monilia sitophila: 4-4.5 [Dekker 1980, Dekker 1988]
Application in Monilia sitophila: analysis (enzyme is used in highly selective amperometric biosensors) [Henriksson 2000]
Substrates and products in Coniophora puteana (Schum ex Fr) Karsten: cellobiose + acceptor -> cellobiono-1,5-lactone + reduced acceptor (2,6-dichlorophenolindophenol as electron acceptor) [Schmidhalter 1993]; cellohexaose + acceptor -> cellohexaono-1,5-lactone + reduced acceptor [Schmidhalter 1993]; cellopentaose + acceptor -> cellopentaono-1,5-lactone + reduced acceptor [Schmidhalter 1993]; cellotetraose + acceptor -> cellotetrono-1,5-lactone + reduced acceptor [Schmidhalter 1993]; cellotriose + acceptor -> cellotriono-1,5-lactone + reduced acceptor [Schmidhalter 1993]; lactose + acceptor -> 4-O-(beta-D-galactopyranosyl)-D-glucono-1,5-lactone + reduced acceptor [Schmidhalter 1993]; cellobiose + acceptor -> cellobiono-1,5-lactone + reduced acceptor [Henriksson 2000]
Cofactors in Coniophora puteana (Schum ex Fr) Karsten: FAD [Schmidhalter 1993]; heme b [Schmidhalter 1993]
Inhibitors (-) in Coniophora puteana (Schum ex Fr) Karsten: cellobiose (strong substrate inhibition) [Schmidhalter 1993]
Ki in Coniophora puteana (Schum ex Fr) Karsten: 5.4 mM for cellobiose [Schmidhalter 1993]
Specific activity in Coniophora puteana (Schum ex Fr) Karsten: 2.18 µmol/min/mg [Schmidhalter 1993]
Localisation in Coniophora puteana (Schum ex Fr) Karsten: extracellular [Schmidhalter 1993, Henriksson 2000]
Source tissue in Coniophora puteana (Schum ex Fr) Karsten: culture medium [Schmidhalter 1993, Henriksson 2000]
Post-translational modification in Coniophora puteana (Schum ex Fr) Karsten: glycoprotein (13% sugar as mannose) [Schmidhalter 1993]
Subunits in Coniophora puteana (Schum ex Fr) Karsten: dimer (2 * 111000, SDS-PAGE) [Schmidhalter 1993]
Molecular weight in Coniophora puteana (Schum ex Fr) Karsten: 111000 Da (2 * 111000, SDS-PAGE) [Schmidhalter 1993]; 192000 Da (molecular weight of the enzyme is reduced by 11000 Da upon treatment with endo H, gel filtration) [Schmidhalter 1993]
Purification in Coniophora puteana (Schum ex Fr) Karsten: Q Sepharose, DEAE TSK 650 S, Superose 12 [Schmidhalter 1993]
Application in Coniophora puteana (Schum ex Fr) Karsten: analysis (enzyme is used in highly selective amperometric biosensors) [Henriksson 2000]
Substrates and products in Phanerochaete sordida: lactose + acceptor -> ? + reduced acceptor [Tasca 2008b]; cellobiose + 2,6-dichlorophenol indophenol -> cellobiono-1,5-lactone + reduced 2,6-dichlorophenol indophenol [Tasca 2009]; cellobiose + cytochrome c -> cellobiono-1,5-lactone + reduced cytochrome c [Tasca 2009]; lactose + 2,6-dichlorophenol indophenol -> lactobiono-1,5-lactone + reduced 2,6-dichlorophenol indophenol [Tasca 2009]; lactose + cytochrome c -> lactobiono-1,5-lactone + reduced cytochrome c [Tasca 2009]; cellobiose + acceptor -> cellobiono-1,5-lactone + reduced acceptor [Scheiblbrandner 2020]
Cofactors in Phanerochaete sordida: FAD [Tasca 2008b, Tasca 2009]; heme [Tasca 2008b, Tasca 2009]; FAD (flavocytochrome. Electrochemical methods are used to study the redox potentials of the FAD and the heme b cofactors) [Scheiblbrandner 2020]; heme b (flavocytochrome. Electrochemical methods are used to study the redox potentials of the FAD and the heme b cofactors) [Scheiblbrandner 2020]
KM in Phanerochaete sordida: 2.3 mM for lactose [Tasca 2008b]
kcat in Phanerochaete sordida: 14 s-1 for lactose [Tasca 2008b]
Specific activity in Phanerochaete sordida: 33 µmol/min/mg [Tasca 2008b]
Molecular weight in Phanerochaete sordida: 88000 Da (putative glycosylated) [Tasca 2008b]
pH optimum in Phanerochaete sordida: 4 (electron acceptor: 2,6-dichloroindophenol) [Tasca 2008b]; 4-4.5 (the optimum pH range for direct electron transfer between enzyme and electrode is pH 4.0-4.5) [Tasca 2009]; 5-6 (the optimum pH range for mediated electron transfer between enzyme and electrode is pH 5.0-6.0) [Tasca 2009]
Natural substrates and products in Irpex lacteus: cellobiose + acceptor -> cellobiono-1,5-lactone + reduced acceptor [Zamocky 2006]
Substrates and products in Irpex lacteus: lactose + cytochrome c <=> ? [Zamocky 2006]
Cofactors in Irpex lacteus: FAD (one dinucleotide per CDH molecule) [Zamocky 2006]; heme (protoporphyrin IX, protoheme IX, heme b, one heme per CDH molecule) [Zamocky 2006]
KM in Irpex lacteus: 0.034 mM for cellobiose [Zamocky 2006]; 1.85 mM for lactose [Zamocky 2006]
Post-translational modification in Irpex lacteus: glycoprotein [Zamocky 2006]
Subunits in Irpex lacteus: monomer [Zamocky 2006]
Molecular weight in Irpex lacteus: 97000 Da [Zamocky 2006]
pH optimum in Irpex lacteus: 4.5 [Zamocky 2006]
Temperature optimum in Irpex lacteus: 30 °C [Zamocky 2006]
pI in Irpex lacteus: 5.1 [Zamocky 2006]
Natural substrates and products in Coniophora puteana: cellobiose + acceptor -> cellobiono-1,5-lactone + reduced acceptor [Zamocky 2006]
Cofactors in Coniophora puteana: FAD (one dinucleotide per CDH molecule) [Zamocky 2006]; heme (protoporphyrin IX, protoheme IX, heme b, one heme per CDH molecule) [Zamocky 2006]
KM in Coniophora puteana: 0.046 mM for cellobiose [Zamocky 2006]
Post-translational modification in Coniophora puteana: glycoprotein [Zamocky 2006]
Subunits in Coniophora puteana: dimer [Zamocky 2006]
Molecular weight in Coniophora puteana: 115000 Da [Zamocky 2006]
pH optimum in Coniophora puteana: 4 [Zamocky 2006]
Temperature optimum in Coniophora puteana: 30 °C [Zamocky 2006]
pI in Coniophora puteana: 4.6 [Zamocky 2006]
Natural substrates and products in Phanerodontia chrysosporium K 3: cellobiose + O2 -> cellobiono-1,5-lactone + H2O2 (O2 as natural electron acceptor) [Henriksson 1993]; cellobiose + O2 -> cellobiono-1,5-lactone + H2O2 (role in cellulose and probable in lignin degradation, physiologically significant electron acceptor may or may not be oxygen) [Eriksson 1993]; cellobiose + O2 -> cellobiono-1,5-lactone + H2O2 (role in cellulose degradation, enzyme is actively influencing lignin degradation and peroxidase activity) [Ander 1993]
Substrates and products in Phanerodontia chrysosporium K 3: cellobiose + ferricyanide <=> cellobiono-1,5-lactone + ferrocyanide [Henriksson 1993]; cellobiose + O2 -> cellobiono-1,5-lactone + H2O2 (molecular O2 as electron acceptor; product: product is H2O2 and the corresponding lactone) [Henriksson 1993]; lactose + 3,5-di-tert-butyl-1,2-benzoquinone -> 4-O-(beta-D-galactopyranosyl)-D-glucono-1,5-lactone + ? [Henriksson 1993]; electron acceptors: cytochrome c, ferricyanide, 3,5-di-t-butyl-o-benzoquinone and triiodide ion, 1,2,4,5-tetramethoxybenzene cation radical [Henriksson 1993]; cellobiose + O2 -> cellobiono-1,5-lactone + H2O2 (molecular O2 as electron acceptor) [Eriksson 1993]; cellodextrin + O2 -> aldonic acid + H2O2 (higher cellodextrins) [Eriksson 1993]; cellulose + O2 -> ? (cellulose as electron donor, 10times lower oxidation rate than with cellobiose) [Eriksson 1993]; enzyme reduces cytochrome c, 200 times faster than with oxygen, 2,6-dichlorophenolindophenol, phenoxy- and cation-radicals, a vatiety of quinones and Fe(III) compounds, the latter reduced 35-50 times faster than with oxygen, enzyme has a cellulose-binding domain [Eriksson 1993]; cellobiose + O2 -> cellobiono-1,5-lactone + H2O2 [Ander 1993]; electron acceptors: 3,5-di-t-butyl-o-benzoquinone, 2,6-dichlorophenolindophenol, cytochrome c [Ander 1993]
Natural substrates and products in Thermothelomyces myriococcoides CBS 208.89: cellobiose + acceptor -> cellobiono-1,5-lactone + reduced acceptor [Malel 2010]
Substrates and products in Thermothelomyces myriococcoides CBS 208.89: cellobiose + 2,6-dichloroindophenol -> cellobiono-1,5-lactone + reduced 2,6-dichloroindophenol [Zamocky 2008]; D-glucose + 2,6-dichloroindophenol -> ? [Zamocky 2008]; lactose + 2,6-dichloroindophenol -> ? [Zamocky 2008, Pricelius 2009]; lactose + cytochrome c -> ? [Zamocky 2008]; maltose + 2,6-dichloroindophenol -> ? [Zamocky 2008]; cellobiose + O2 -> cellobiono-1,5-lactone + H2O2 [Pricelius 2009]; lactose + O2 -> ? + H2O2 [Pricelius 2009]; maltose + O2 -> ? + H2O2 [Pricelius 2009]; the enzyme does not produce H2O2 using D-fructose as substrate [Pricelius 2009]; lactose + acceptor -> ? + reduced acceptor [Tasca 2008b]; beta-D-lactose + benzoquinone -> lactobiono-1,5-lactone + benzoquinol [Malel 2010]
Natural substrates and products in Grifola frondosa: cellobiose + acceptor -> cellobiono-1,5-lactone + reduced acceptor [Zamocky 2006]
Cofactors in Grifola frondosa: FAD (one dinucleotide per CDH molecule) [Zamocky 2006]; heme (protoporphyrin IX, protoheme IX, heme b, one heme per CDH molecule) [Zamocky 2006]
Post-translational modification in Grifola frondosa: glycoprotein [Zamocky 2006]
Subunits in Grifola frondosa: monomer [Zamocky 2006]
Molecular weight in Grifola frondosa: 79600 Da [Zamocky 2006]
pI in Grifola frondosa: 4.3 [Zamocky 2006]
Natural substrates and products in Aspergillus fumigatus: cellobiose + acceptor -> cellobiono-1,5-lactone + reduced acceptor [Zamocky 2006]
Cofactors in Aspergillus fumigatus: FAD [Zamocky 2006]; heme [Zamocky 2006]
Post-translational modification in Aspergillus fumigatus: glycoprotein [Zamocky 2006]
Molecular weight in Aspergillus fumigatus: 83100 Da [Zamocky 2006]
pI in Aspergillus fumigatus: 6.4 [Zamocky 2006]
Natural substrates and products in Aspergillus nidulans: cellobiose + acceptor -> cellobiono-1,5-lactone + reduced acceptor [Zamocky 2006]
Cofactors in Aspergillus nidulans: FAD [Zamocky 2006]; heme [Zamocky 2006]
Post-translational modification in Aspergillus nidulans: glycoprotein [Zamocky 2006]
Molecular weight in Aspergillus nidulans: 81500 Da [Zamocky 2006]
pI in Aspergillus nidulans: 4.4 [Zamocky 2006]
Natural substrates and products in Fusarium graminearum: cellobiose + acceptor -> cellobiono-1,5-lactone + reduced acceptor [Zamocky 2006]
Cofactors in Fusarium graminearum: FAD [Zamocky 2006]; heme [Zamocky 2006]
Post-translational modification in Fusarium graminearum: glycoprotein [Zamocky 2006]
Molecular weight in Fusarium graminearum: 85900 Da [Zamocky 2006]
pI in Fusarium graminearum: 6.7 [Zamocky 2006]
Natural substrates and products in Pyricularia grisea: cellobiose + acceptor -> cellobiono-1,5-lactone + reduced acceptor [Zamocky 2006]
Cofactors in Pyricularia grisea: FAD [Zamocky 2006]; heme [Zamocky 2006]
Post-translational modification in Pyricularia grisea: glycoprotein [Zamocky 2006]
Molecular weight in Pyricularia grisea: 87000 Da [Zamocky 2006]
pI in Pyricularia grisea: 5.7 [Zamocky 2006]
Natural substrates and products in Flammulina velutipes / Ganoderma gibbosum / Hericium erinaceus / [Sclerotium] coffeicola / [Sclerotium] delphinii: cellobiose + acceptor -> cellobiono-1,5-lactone + reduced acceptor [Zamocky 2006]
Cofactors in Flammulina velutipes / Ganoderma gibbosum / Hericium erinaceus / [Sclerotium] coffeicola / [Sclerotium] delphinii: FAD (one dinucleotide per CDH molecule) [Zamocky 2006]; heme (protoporphyrin IX, protoheme IX, heme b, one heme per CDH molecule) [Zamocky 2006]
Post-translational modification in Flammulina velutipes / Ganoderma gibbosum / Hericium erinaceus / [Sclerotium] coffeicola / [Sclerotium] delphinii: glycoprotein [Zamocky 2006]
Subunits in Flammulina velutipes / Ganoderma gibbosum / Hericium erinaceus / [Sclerotium] coffeicola / [Sclerotium] delphinii: monomer [Zamocky 2006]

Enzyme: EC 1.1.99.18: cellobiose dehydrogenase (acceptor).
Protein in Trametes cinnabarina: studied in [Sigoillot 2002, Vanhulle 2007]; cdh (O74253) (Basidiomycete) [Zamocky 2006]
Names used in Trametes cinnabarina: Cdh [Sigoillot 2002, Zamocky 2006]; cellobiose dehydrogenase [Zamocky 2006]; cellobiose oxidase [Zamocky 2006]; cellobiose:(acceptor) 1-oxidoreductase [Zamocky 2006]; cellobiose:quinone oxidoreductase [Zamocky 2006]; cellobiose dehydrogenase (CDH) [Vanhulle 2007]
Protein in Coprinopsis cinerea: studied in [Turbe-Doan 2013]
Names used in Coprinopsis cinerea: Cdh [Turbe-Doan 2013]
Protein in Termitomyces sp. OE 147: studied in [Gangwar 2021]
Names used in Termitomyces sp. OE 147: Cdh [Gangwar 2021]
Protein in Chaetomium sp.: Ascomycete [Zamocky 2006]; studied in [Vasilchenko 2005, Karapetyan 2006, Vasilchenko 2011]
Names used in Chaetomium sp.: Cdh [Zamocky 2006, Vasilchenko 2005, Karapetyan 2006, Vasilchenko 2011]; cellobiose dehydrogenase [Zamocky 2006, Vasilchenko 2005, Karapetyan 2006]; cellobiose oxidase [Zamocky 2006]; cellobiose:(acceptor) 1-oxidoreductase [Zamocky 2006]; cellobiose:quinone oxidoreductase [Zamocky 2006]
Protein in Monilia sitophila: inducible enzyme [Dekker 1980, Dekker 1988]; studied in [Henriksson 2000]
Protein in Coniophora puteana (Schum ex Fr) Karsten: brown rot fungus [Schmidhalter 1993]; studied in [Henriksson 2000]
Protein in Phanerochaete sordida: studied in [Tasca 2008b, Tasca 2009, Scheiblbrandner 2020]
Names used in Phanerochaete sordida: cellobiose dehydrogenase [Tasca 2008b, Tasca 2009]; Cdh [Tasca 2009, Scheiblbrandner 2020]
Protein in Irpex lacteus: cdh (Q6AW20) (Basidiomycete) [Zamocky 2006]
Names used in Irpex lacteus: Cdh [Zamocky 2006]; cellobiose dehydrogenase [Zamocky 2006]; cellobiose oxidase [Zamocky 2006]; cellobiose:(acceptor) 1-oxidoreductase [Zamocky 2006]; cellobiose:quinone oxidoreductase [Zamocky 2006]
Protein in Coniophora puteana: produces cellobiose oxidase [Ander 1993, Ander 1994]; cdh (Q6BDD5) (Basidiomycete) [Zamocky 2006]
Names used in Coniophora puteana: Cdh [Zamocky 2006]; cellobiose dehydrogenase [Zamocky 2006]; cellobiose oxidase [Zamocky 2006]; cellobiose:(acceptor) 1-oxidoreductase [Zamocky 2006]; cellobiose:quinone oxidoreductase [Zamocky 2006]
Protein in Phanerodontia chrysosporium K 3: studied in [Henriksson 1993, Eriksson 1993, Ander 1993]
Protein in Thermothelomyces myriococcoides CBS 208.89: studied in [Zamocky 2008, Tasca 2008b, Malel 2010]; CBS 208.89 [Pricelius 2009]
Protein in Grifola frondosa: cdh (Q8J2T4) (mRNA; Basidiomycete) [Zamocky 2006]
Names used in Grifola frondosa: Cdh [Zamocky 2006]; cellobiose dehydrogenase [Zamocky 2006]; cellobiose oxidase [Zamocky 2006]; cellobiose:(acceptor) 1-oxidoreductase [Zamocky 2006]; cellobiose:quinone oxidoreductase [Zamocky 2006]
Protein in Aspergillus fumigatus: AFUA_2G17620 (Q4WZA6) [Zamocky 2006]
Names used in Aspergillus fumigatus: Cdh [Zamocky 2006]; cellobiose dehydrogenase [Zamocky 2006]; cellobiose oxidase [Zamocky 2006]; cellobiose:(acceptor) 1-oxidoreductase [Zamocky 2006]; cellobiose:quinone oxidoreductase [Zamocky 2006]
Protein in Aspergillus nidulans: studied in [Zamocky 2006]
Names used in Aspergillus nidulans: Cdh [Zamocky 2006]; cellobiose dehydrogenase [Zamocky 2006]; cellobiose oxidase [Zamocky 2006]; cellobiose:(acceptor) 1-oxidoreductase [Zamocky 2006]; cellobiose:quinone oxidoreductase [Zamocky 2006]
Protein in Fusarium graminearum: studied in [Zamocky 2006]
Names used in Fusarium graminearum: Cdh [Zamocky 2006]; cellobiose dehydrogenase [Zamocky 2006]; cellobiose oxidase [Zamocky 2006]; cellobiose:(acceptor) 1-oxidoreductase [Zamocky 2006]; cellobiose:quinone oxidoreductase [Zamocky 2006]
Protein in Pyricularia grisea: studied in [Zamocky 2006]
Names used in Pyricularia grisea: Cdh [Zamocky 2006]; cellobiose dehydrogenase [Zamocky 2006]; cellobiose oxidase [Zamocky 2006]; cellobiose:(acceptor) 1-oxidoreductase [Zamocky 2006]; cellobiose:quinone oxidoreductase [Zamocky 2006]
Protein in Flammulina velutipes / Ganoderma gibbosum / Hericium erinaceus / [Sclerotium] coffeicola / [Sclerotium] delphinii: Basidiomycete [Zamocky 2006]
Names used in Flammulina velutipes / Ganoderma gibbosum / Hericium erinaceus / [Sclerotium] coffeicola / [Sclerotium] delphinii: Cdh [Zamocky 2006]; cellobiose dehydrogenase [Zamocky 2006]; cellobiose oxidase [Zamocky 2006]; cellobiose:(acceptor) 1-oxidoreductase [Zamocky 2006]; cellobiose:quinone oxidoreductase [Zamocky 2006]

References:
[Dekker 1980] Dekker, R.F.H. Induction and characterization of a cellobiose dehydrogenase produced by a species of Monilia (1980), J. Gen. Microbiol., 120, 309-316.
[Dekker 1988] Dekker, R.F.H. Cellobiose dehydrogenase produced by Monilia sp. (1988), Methods Enzymol., 160, 454-463.
[Schmidhalter 1993] Schmidhalter, D.R.; Canevascini, G. Isolation and characterization of the cellobiose dehydrogenase from brown-rot fungus Coniophora puteana (Schum ex Fr.)Karst. (1993), Arch. Biochem. Biophys., 300, 559-563.
[Henriksson 2000] Henriksson, G.; Johansson, G.; Pettersson, G. A critical review of cellobiose dehydrogenase (2000), J. Biotechnol., 10, 93-113.
[Henriksson 1993] Henriksson, G.; Johansson, G.; Pettersson, G. Is cellobiose oxidase from Phanerochaete chrysosporium a one-electron reductase? (1993), Biochim. Biophys. Acta, 1144, 184-190.
[Eriksson 1993] Eriksson, K.E.; Habu, N.; Samejima, M. Recent advances in fungal cellobiose oxidoreductases (1993), Enzyme Microb. Technol., 15, 1002-1008.
[Ander 1993] Ander, P.; Sena-Martins, G.; Duarte, J.C. Influence of cellobiose oxidase on peroxidases from Phanerochaete chrysosporium (1993), Biochem. J., 293, 431-435.
[Ander 1994] Ander, P. The cellobiose-oxidizing enzymes CBQ and CbO as related to lignin and cellulose degradation, a review (1994), FEMS Microbiol. Rev., 13, 297-312.
[Sigoillot 2002] Sigoillot, C.; Lomascolo, A.; Record, E.; Robert, J.L.; Asther, M.; Sigoillot, J.C. Lignocellulolytic and hemicellulolytic system of Pycnoporus cinnabarinus: isolation and characterization of a cellobiose dehydrogenase and a new xylanase (2002), Enzyme Microb. Technol., 31, 876-883.
[Zamocky 2006] Zamocky, M.; Ludwig, R.; Peterbauer, C.; Hallberg, B.M.; Divne, C.; Nicholls, P.; Haltrich, D. Cellobiose dehydrogenase--a flavocytochrome from wood-degrading, phytopathogenic and saprotropic fungi (2006), Curr. Protein Pept. Sci., 7, 255-280.
[Vasilchenko 2005] Vasilchenko, L.G.; Khromonygina, V.V.; Karapetyan, K.N.; Vasilenko, O.V.; Rabinovich, M.L. Cellobiose dehydrogenase formation by filamentous fungus Chaetomium sp. INBI 2-26(-) (2005), J. Biotechnol., 119, 44-59.
[Karapetyan 2006] Karapetyan, K.N.; Fedorova, T.V.; Vasilchenko, L.G.; Ludwig, R.; Haltrich, D.; Rabinovich, M.L. Properties of neutral cellobiose dehydrogenase from the ascomycete Chaetomium sp. INBI 2-26(-) and comparison with basidiomycetous cellobiose dehydrogenases (2006), J. Biotechnol., 121, 34-48.
[Vanhulle 2007] Vanhulle, S.; Enaud, E.; Trovaslet, M.; Nouaimeh, N.; Bols, C.; Keshavarz, T.; Tron, T.; Sannia, G.; Corbisier, A. Overlap of laccases/cellobiose dehydrogenase activities during the decolourization of anthraquinonic dyes with close chemical structures by Pycnoporus strains (2007), Enzyme Microb. Technol., 40, 1723-1731.
[Zamocky 2008] Zamocky, M.; Schuemann, C.; Sygmund, C.; OCallaghan, J.; Dobson, A.D.; Ludwig, R.; Haltrich, D.; Peterbauer, C.K. Cloning, sequence analysis and heterologous expression in Pichia pastoris of a gene encoding a thermostable cellobiose dehydrogenase from Myriococcum thermophilum (2008), Protein Expr. Purif., 59, 258-265.
[Pricelius 2009] Pricelius, S.; Ludwig, R.; Lant, N.; Haltrich, D.; Guebitz, G. Substrate specificity of Myriococcum thermophilum cellobiose dehydrogenase on mono-, oligo-, and polysaccharides related to in situ production of H2O2 (2009), Appl. Microbiol. Biotechnol., 85, 75-83.
[Tasca 2008b] Tasca, F.; Gorton, L.; Harreither, W.; Haltrich, D.; Ludwig, R.; Nöll, G. Direct electron transfer at cellobiose dehydrogenase modified anodes for biofuel cells (2008), J. Phys. Chem. C Nanomater. Interfaces, 112, 9956-9961.
[Tasca 2009] Tasca, F.; Gorton, L.; Harreither, W.; Haltrich, D.; Ludwig, R.; Noell, G. Comparison of direct and mediated electron transfer for cellobiose dehydrogenase from Phanerochaete sordida (2009), Anal. Chem., 81, 2791-2798.
[Malel 2010] Malel, E.; Ludwig, R.; Gorton, L.; Mandler, D. Localized deposition of Au nanoparticles by direct electron transfer through cellobiose Ddhydrogenase (2010), Chemistry, 16, 11697-11706.
[Vasilchenko 2011] Vasilchenko, L.G.; Karapetyan, K.N.; Yershevich, O.P.; Ludwig, R.; Zamocky, M.; Peterbauer, C.K.; Haltrich, D.; Rabinovich, M.L. Cellobiose dehydrogenase of Chaetomium sp. INBI 2-26(-): structural basis of enhanced activity toward glucose at neutral pH (2011), Biotechnol. J., 6, 538-553.
[Turbe-Doan 2013] Turbe-Doan, A.; Arfi, Y.; Record, E.; Estrada-Alvarado, I.; Levasseur, A. Heterologous production of cellobiose dehydrogenases from the basidiomycete Coprinopsis cinerea and the ascomycete Podospora anserina and their effect on saccharification of wheat straw (2013), Appl. Microbiol. Biotechnol., 97, 4873-4885.
[Scheiblbrandner 2020] Scheiblbrandner, S.; Ludwig, R. Cellobiose dehydrogenase Bioelectrochemical insights and applications (2020), Bioelectrochemistry, 131, 107345 .
[Gangwar 2021] Gangwar, R.; Rasool, S.; Mishra, S. Purified cellobiose dehydrogenase of Termitomyces sp. OE147 fuels cellulose degradation resulting in the release of reducing sugars (2021), Prep. Biochem. Biotechnol., 51, 488-496 .